Reaction: 2-Deoxy-D-ribulose 5-phosphate (MNXM1137161) + CO2 (MNXM13) + NADPH (MNXM738702) = NADP(+) (MNXM5) + 2-Deoxy-6-phospho-D-gluconate (MNXM731174)
Not balanced or not checked.
Compounds:
- 2-Deoxy-D-ribulose 5-phosphate (MNXM1137161; sabiorkM:31373)
- CO2 (MNXM13; chebi:16526), CO2, charge 0, SMILES O=C=O
- NADPH (MNXM738702; chebi:57783), C21H26N7O17P3, charge -4, SMILES NC(=O)C1=CN([C@@H]2O[C@H](COP(=O)([O-])OP(=O)([O-])OC[C@H]3O[C@@H](N4C=NC5=C4N=CN=C5N)[C@H](OP(=O)([O-])[O-])[C@@H]3O)[C@@H](O)[C@H]2O)C=CC1
- NADP(+) (MNXM5; chebi:58349), C21H25N7O17P3, charge -3, SMILES NC(=O)C1=CC=C[N+]([C@@H]2O[C@H](COP(=O)([O-])OP(=O)([O-])OC[C@H]3O[C@@H](N4C=NC5=C4N=CN=C5N)[C@H](OP(=O)([O-])[O-])[C@@H]3O)[C@@H](O)[C@H]2O)=C1
- 2-Deoxy-6-phospho-D-gluconate (MNXM731174; sabiorkM:26234), C6H12O9P, charge -1, SMILES O=C([O-])C[C@H](O)[C@@H](O)[C@H](O)COP(=O)(O)O

The same reaction in each source database:
- SABIO-RK: NADP+ + 2-Deoxy-6-phospho-D-gluconate = H+ + NADPH + CO2 + 2-Deoxy-D-ribulose 5-phosphate

Names: phosphogluconate dehydrogenase (NADP(+)-dependent, decarboxylating)
EC numbers: 1.1.1.44 (phosphogluconate dehydrogenase (NADP(+)-dependent, decarboxylating))
Source identifiers: SABIO-RK 15253
MetaNetX MNXR194724
